Causal activity model. Organism: Mus musculus.

1. activity of Naglu [mutant phenotype: PMID 21635693]
   is causally upstream of or within exploration behavior [mutant phenotype: PMID 21635693]
2. activity of Naglu [mutant phenotype: PMID 21635693]
   is causally upstream of or within locomotory behavior [mutant phenotype: PMID 21635693]

Gene products: Naglu

Model: Naglu mouse PMID:21635693